DCTN1
Organism: Homo sapiens

Complexes listed under this subunit:
- DCTN1 x2 [PDB; PDB:2hkn]
- DCTN1 x2, MAPRE1, MAPRE3 [PDB; PDB:3tq7]
- CLIP1 x4, DCTN1 x4 [PDB; PDB:2hqh, PDB:3e2u]
- DCTN1 x2, MAPRE1 [PDB; PDB:2hl3, PDB:2hkq, PDB:2hl5, PDB:1txq]
- Htt-Dctn1-Hap1 complex: HTT, HAP1, DCTN1 [Compleat; PMID 15242649]
- DCTN6, DCTN3, ACTR1A, DCTN2, DCTN1, DCTN5, ACTR10, DCTN4 [KEGG-MEDICUS]
- HT_DM_Cluster35: DCTN6, DCTN3, ACTR1B, ACTR1A, DCTN2, DCTN1, CARMIL1, CARMIL2, CARMIL3, DCTN5, ACTR10, DCTN4 [Compleat; PMID 22036573]